Pathway figure: Lung injury in sepsis
Paper: Targeting P2X Receptors—Current Progress in Sepsis. Lan Luo, et al. Int J Inflam. 2025;2025(NA). PMC12488317, F3
Text mining of the figure suggests these Homo sapiens genes: P2RX1, ATP8A2, P2RX7, P2RX4, P2RX3

Caption: Overview of lung injury in sepsis. The opening of P2X1 channels increases Ca2+ entry into bronchial mucosal epithelial cells causing bronchial contraction. P2X1, P2X3 and P2X4 on the surface of vascular endothelial cells were associated with pulmonary artery vasoconstriction. P2X7 is located on the surface of lamellar bodies (LBs) in alveolar epithelial cells (AT cells) and assists in the secretion of surface-active substances. The ion concentration gradient caused by P2X caused mitochondrial damage. Activation of P2X7 receptors on pulmonary interstitial cell membranes upregulates the secretion of inflammatory cytokines through the classic pathways
